MNXR131815: dimethylpropiothetin dethiomethylase

Reaction: L-Selenodjenkolate (MNXM168183) + H2O (WATER) = Se-(Hydroselenomethyl)selenocysteine (MNXM169092) + pyruvate (MNXM23) + NH4(+) (MNXM729302)
Not balanced or not checked.
Compounds:
- L-Selenodjenkolate (MNXM168183; sabiorkM:28501), C7H14N2O4Se2, charge 0, SMILES N[C@@H](C[Se]C[Se]C[C@H](N)C(=O)O)C(=O)O
- H2O (WATER; mnx:WATER), H2O, charge 0, SMILES [H]O[H]
- Se-(Hydroselenomethyl)selenocysteine (MNXM169092; sabiorkM:28500)
- pyruvate (MNXM23; chebi:15361), C3H3O3, charge -1, SMILES CC(=O)C(=O)[O-]
- NH4(+) (MNXM729302; chebi:28938), H4N, charge 1, SMILES [H][N+]([H])([H])[H]
EC numbers: 4.4.1.3 (dimethylpropiothetin dethiomethylase)

The same reaction in each source database:
- SABIO-RK 13177: H2O + L-Selenodjenkolate = Pyruvate + NH3 + Se-(Hydroselenomethyl)selenocysteine
